PHYH: innate immunity interactions
Curated in InnateDB. Organism: Homo sapiens.

APP interacts with PHYH (physical association). protein array, PMID 21832049
PHYH interacts with ELAVL1 (physical association; PHYH rna). anti bait coimmunoprecipitation, epithelial cell, cervical cancer cell line, PMID 19322201